Phosphatidylethanolamine biosynthesis in Parabacteroides distasonis (strain ATCC 8503 / DSM 20701 / CIP 104284 / JCM 5825 / NCTC 11152)

Class: Phospholipid metabolism

Sub-pathway: phosphatidylethanolamine from CDP-diacylglycerol
Step 2 of 2: Phosphatidylserine decarboxylase proenzyme, gene psd (BDI_2570), UniProt A6LF25, EC 4.1.1.65
  a 1,2-diacyl-sn-glycero-3-phospho-L-serine + H(+) = a 1,2-diacyl-sn-glycero-3-phosphoethanolamine + CO2 [RHEA:20828]
  Cofactors: pyruvate
  Location: Cell membrane; Peripheral membrane protein
  Evidence for the pathway: by sequence model
